iAM_Pb448: Propanoate metabolism
Organism: Plasmodium berghei
1 reaction and 1 gene.
The model file names no subsystems; reactions are grouped by the subsystem or pathway that their identifiers have in BiGG, VMH, KEGG or MetaCyc, so a group may be only a fragment of its pathway.

1. Acetyl-CoA synthase (propionate) (ACS2), EC 6.2.1.17
   ATP + CoA + Propionate (n-C3:0) => AMP + Propanoyl-CoA + Diphosphate  (cytosol)
   Genes: PBANKA_112650